Proline dehydrogenase 1, mitochondrial (gene PRODH, UniProt O43272, HMDBP02042, locus 22q11.21); also called Proline oxidase, Proline oxidase 2, p53-induced gene 6 protein

Organism: Homo sapiens
EC: 1.5.5.2
Location: Mitochondrion matrix
General function: Involved in proline dehydrogenase activity
Specific function: Converts proline to delta-1-pyrroline-5-carboxylate.
Domains: Pro_dh (PF01619)

Reactions:
Proline + acceptor = 1-Pyrroline-5-carboxylic acid + reduced acceptor (experimental data)
Proline + Acceptor = 1-Pyrroline-5-carboxylic acid + Reduced acceptor (experimental data; R01253)
reaction R05051 (experimental data)

Pathways:
Arginine and proline metabolism (map00330); Arginine and proline metabolism (map00330); Arginine: Glycine Amidinotransferase Deficiency (AGAT Deficiency) (SMP00362); Creatine deficiency, guanidinoacetate methyltransferase deficiency (SMP00504); Guanidinoacetate Methyltransferase Deficiency (GAMT Deficiency) (SMP00188); Hyperornithinemia with gyrate atrophy (HOGA) (SMP00505); Hyperornithinemia-hyperammonemia-homocitrullinuria [HHH-syndrome] (SMP00506); Hyperprolinemia Type I (SMP00361); Hyperprolinemia Type II (SMP00360); L-arginine:glycine amidinotransferase deficiency (SMP00507); L-proline degradation into L-glutamate; Ornithine Aminotransferase Deficiency (OAT Deficiency) (SMP00363); Prolidase Deficiency (PD) (SMP00207); Prolinemia Type II (SMP00208)

Associated metabolites:
FAD; L-Proline (PMID 17536821, 17344208, 16511143, 18401543, 20415579); NAD; NADH; Water; L-4-Hydroxyglutamate semialdehyde; 1-Pyrroline-5-carboxylic acid; 4-Hydroxy-L-glutamic acid; 4-Hydroxyproline; Hydrogen Ion

Gene Ontology:
Biological process: intrinsic apoptotic signaling pathway in response to oxidative stress; 4-hydroxyproline catabolic process; cellular nitrogen compound metabolic process; proline catabolic process; proline catabolic process to glutamate; glutamate biosynthetic process
Cellular component: mitochondrial inner membrane; mitochondrial matrix
Function: oxidoreductase activity, acting on the ch-nh group of donors; proline dehydrogenase activity; oxidoreductase activity; catalytic activity
Molecular function: FAD binding; proline dehydrogenase activity
Process: metabolic process; glutamine family amino acid metabolic process; proline metabolic process; cellular amino acid metabolic process; cellular amino acid and derivative metabolic process; oxidation reduction; cellular metabolic process; proline catabolic process; glutamate metabolic process; glutamate biosynthetic process

References:
PMID 15489334, PMID 10591208, PMID 16959974, PMID 9305847, PMID 9385373, PMID 10192398, PMID 15662599, PMID 12217952, PMID 11891283, PMID 17135275